Organism: Arabidopsis thaliana

Receptors in cell-cell communication lists:
1. AT3G24240: listed by PlantPhoneDB; from literature
2. AT4G26540: listed by PlantPhoneDB; from STRING; from literature
3. AT5G48940: listed by PlantPhoneDB; from literature

Ligand: RGF3